Left side:
- L-lysyl-5'-AMP [L-lysyl-5'-AMP(1+)]: CHEBI:176581; formula C16H27N7O8P, charge 1; SMILES Nc1ncnc2c1ncn2[C@@H]1O[C@H](COP(=O)([O-])OC(=O)[C@@H]([NH3+])CCCC[NH3+])[C@@H](O)[C@H]1O
- ATP [ATP(4−)]: CHEBI:30616; formula C10H12N5O13P3, charge -4; SMILES Nc1ncnc2c1ncn2[C@@H]1O[C@H](COP(=O)([O-])OP(=O)([O-])OP(=O)([O-])[O-])[C@@H](O)[C@H]1O
Right side:
- P(1),P(4)-bis(5'-adenosyl) tetraphosphate [P1,P4-bis(5'-adenosyl) tetraphosphate(4−)]: CHEBI:58141; formula C20H24N10O19P4, charge -4; SMILES Nc1ncnc2c1ncn2[C@@H]1O[C@H](COP(=O)([O-])OP(=O)([O-])OP(=O)([O-])OP(=O)([O-])OC[C@H]2O[C@@H](n3cnc4c(N)ncnc43)[C@H](O)[C@@H]2O)[C@@H](O)[C@H]1O
- L-lysine [L-lysinium(1+)]: CHEBI:32551; formula C6H15N2O2, charge 1; SMILES [NH3+]CCCC[C@H]([NH3+])C(=O)[O-]
Reaction SMILES (left to right): NC1=NC=NC2=C1N=CN2[C@@H]1O[C@H](COP(=O)([O-])OC(=O)[C@@H]([NH3+])CCCC[NH3+])[C@@H](O)[C@H]1O.NC1=NC=NC2=C1N=CN2[C@@H]1O[C@H](COP(=O)([O-])OP(=O)([O-])OP(=O)([O-])[O-])[C@@H](O)[C@H]1O>>NC1=NC=NC2=C1N=CN2[C@@H]1O[C@H](COP(=O)([O-])OP(=O)([O-])OP(=O)([O-])OP(=O)([O-])OC[C@H]2O[C@@H](N3C=NC4=C3N=CN=C4N)[C@H](O)[C@@H]2O)[C@@H](O)[C@H]1O.[NH3+]CCCC[C@H]([NH3+])C(=O)[O-]
Status: approved, chemically balanced.

Literature: PMID:23159739

These participants make up RHEA:78623: L-lysyl-5'-AMP + ATP = P(1),P(4)-bis(5'-adenosyl) tetraphosphate + L-lysine
Comment: RHEA:78623 part of RHEA:34935
